Curated chemical-gene interactions, Comparative Toxicogenomics Database
Organism: Homo sapiens

The compound results in increased expression of mRNA:
- CASP3, H2AX, PARP1 (PMID 29117515)

Interactions in context:
- [the compound co-treated with Metformin] results in increased expression of CASP3 mRNA (PMID 29117515)
- Sodium Salicylate promotes the reaction [[the compound co-treated with Metformin] results in increased expression of CASP3 mRNA] (PMID 29117515)
- triciribine promotes the reaction [[the compound co-treated with Metformin] results in increased expression of CASP3 mRNA] (PMID 29117515)
- [the compound co-treated with Metformin] results in increased expression of H2AX mRNA (PMID 29117515)
- [the compound co-treated with Metformin] results in increased expression of PARP1 mRNA (PMID 29117515)
- Sodium Salicylate inhibits the reaction [the compound results in increased expression of PARP1 mRNA] (PMID 29117515)
- triciribine inhibits the reaction [the compound results in increased expression of PARP1 mRNA] (PMID 29117515)
- triciribine promotes the reaction [[the compound co-treated with Metformin] results in increased expression of PARP1 mRNA] (PMID 29117515)

Effects on cell and tissue processes:
- Acetylcysteine inhibits the reaction [[the compound co-treated with Metformin] results in increased activation of protein kinase B activity], in Hep G2 Cells (PMID 29117515)
- Acetylcysteine inhibits the reaction [[the compound co-treated with Metformin] results in increased activation of protein kinase B activity], in Ovary, Cell Line, Tumor (PMID 29117515)
- Acetylcysteine inhibits the reaction [the compound results in increased activation of protein kinase B activity], in Hep G2 Cells (PMID 29117515)
- Acetylcysteine inhibits the reaction [the compound results in increased activation of protein kinase B activity], in Ovary, Cell Line, Tumor (PMID 29117515)
- [the compound co-treated with Metformin] results in increased activation of protein kinase B activity, in Hep G2 Cells (PMID 29117515)
- [the compound co-treated with Metformin] results in increased activation of protein kinase B activity, in Ovary, Cell Line, Tumor (PMID 29117515)
- the compound results in increased activation of protein kinase B activity, in Hep G2 Cells (PMID 29117515)
- the compound results in increased activation of protein kinase B activity, in Ovary, Cell Line, Tumor (PMID 29117515)
- triciribine inhibits the reaction [[the compound co-treated with Metformin] results in increased activation of protein kinase B activity], in Ovary, Cell Line, Tumor (PMID 29117515)
- triciribine inhibits the reaction [[the compound co-treated with Metformin] results in increased activation of protein kinase B activity], in Hep G2 Cells (PMID 29117515)
- triciribine inhibits the reaction [the compound results in increased activation of protein kinase B activity], in Hep G2 Cells (PMID 29117515)
- triciribine inhibits the reaction [the compound results in increased activation of protein kinase B activity], in Ovary, Cell Line, Tumor (PMID 29117515)
- [Acetylcysteine results in increased cellular oxidant detoxification] inhibits the reaction [[the compound co-treated with Metformin] results in increased abundance of Reactive Oxygen Species], in Hep G2 Cells (PMID 29117515)
- [Acetylcysteine results in increased cellular oxidant detoxification] inhibits the reaction [[the compound co-treated with Metformin] results in increased abundance of Reactive Oxygen Species], in Ovary, Cell Line, Tumor (PMID 29117515)
- [Acetylcysteine results in increased cellular oxidant detoxification] inhibits the reaction [the compound results in increased abundance of Reactive Oxygen Species], in Hep G2 Cells (PMID 29117515)
- [Acetylcysteine results in increased cellular oxidant detoxification] inhibits the reaction [the compound results in increased abundance of Reactive Oxygen Species], in Ovary, Cell Line, Tumor (PMID 29117515)
- [[the compound co-treated with Metformin] results in increased negative regulation of mitotic cell cycle] which results in decreased mitotic G1 phase, in Hep G2 Cells (PMID 29117515)
- [[the compound co-treated with Metformin] results in increased negative regulation of mitotic cell cycle] which results in decreased mitotic G1 phase, in Ovary, Cell Line, Tumor (PMID 29117515)
- [the compound results in increased negative regulation of mitotic cell cycle] which results in decreased mitotic G1 phase, in Hep G2 Cells (PMID 29117515)
- [[the compound co-treated with Metformin] results in increased negative regulation of mitotic cell cycle] which results in decreased mitotic S phase, in Hep G2 Cells (PMID 29117515)
- [the compound results in increased negative regulation of mitotic cell cycle] which results in decreased mitotic S phase, in Hep G2 Cells (PMID 29117515)
- [the compound co-treated with Metformin] results in increased negative regulation of mitotic cell cycle, in Hep G2 Cells (PMID 29117515)
- [the compound co-treated with Metformin] results in increased negative regulation of mitotic cell cycle, in Ovary, Cell Line, Tumor (PMID 29117515)
- the compound results in increased negative regulation of mitotic cell cycle, in Hep G2 Cells (PMID 29117515)
- [the compound co-treated with Metformin] results in increased positive regulation of apoptotic process, in Hep G2 Cells (PMID 29117515)
- [the compound co-treated with Metformin] results in increased positive regulation of apoptotic process, in Ovary, Cell Line, Tumor (PMID 29117515)
- the compound results in increased positive regulation of apoptotic process, in Hep G2 Cells (PMID 29117515)
- the compound results in increased positive regulation of apoptotic process, in Ovary, Cell Line, Tumor (PMID 29117515)
- [the compound co-treated with Metformin] results in increased positive regulation of reactive oxygen species biosynthetic process, in Hep G2 Cells (PMID 29117515)
- [the compound co-treated with Metformin] results in increased positive regulation of reactive oxygen species biosynthetic process, in Ovary, Cell Line, Tumor (PMID 29117515)
- the compound results in increased positive regulation of reactive oxygen species biosynthetic process, in Hep G2 Cells (PMID 29117515)
- the compound results in increased positive regulation of reactive oxygen species biosynthetic process, in Ovary, Cell Line, Tumor (PMID 29117515)
- Sodium Salicylate promotes the reaction [[the compound co-treated with Metformin] results in increased positive regulation of reactive oxygen species biosynthetic process], in Hep G2 Cells (PMID 29117515)
- Sodium Salicylate promotes the reaction [[the compound co-treated with Metformin] results in increased positive regulation of reactive oxygen species biosynthetic process], in Ovary, Cell Line, Tumor (PMID 29117515)
- triciribine promotes the reaction [[the compound co-treated with Metformin] results in increased positive regulation of reactive oxygen species biosynthetic process], in Hep G2 Cells (PMID 29117515)
- triciribine promotes the reaction [[the compound co-treated with Metformin] results in increased positive regulation of reactive oxygen species biosynthetic process], in Ovary (PMID 29117515)
- [Sodium Salicylate affects the susceptibility to [the compound co-treated with Metformin]] which affects regulation of mitotic cell cycle, in Ovary, Cell Line, Tumor (PMID 29117515)
- [Sodium Salicylate affects the susceptibility to [the compound co-treated with Metformin]] which affects regulation of mitotic cell cycle, in Hep G2 Cells (PMID 29117515)
- [Sodium Salicylate affects the susceptibility to the compound] which affects regulation of mitotic cell cycle, in Hep G2 Cells (PMID 29117515)
- [Sodium Salicylate affects the susceptibility to the compound] which affects regulation of mitotic cell cycle, in Ovary, Cell Line, Tumor (PMID 29117515)
- [triciribine affects the susceptibility to [the compound co-treated with Metformin]] which affects regulation of mitotic cell cycle, in Ovary, Cell Line, Tumor (PMID 29117515)
- [triciribine affects the susceptibility to [the compound co-treated with Metformin]] which affects regulation of mitotic cell cycle, in Hep G2 Cells (PMID 29117515)
- [triciribine affects the susceptibility to the compound] which affects regulation of mitotic cell cycle, in Hep G2 Cells (PMID 29117515)
- [triciribine affects the susceptibility to the compound] which affects regulation of mitotic cell cycle, in Ovary, Cell Line, Tumor (PMID 29117515)

Compound: epothilone A (MeSH C093787)
